Carbohydrate Metabolism in Pseudomonas aeruginosa UCBPP-PA14
Subsystem of Pseudomonas aeruginosa UCBPP-PA14 (BioModels MODEL2106110001), a genome-scale metabolic model of Pseudomonas aeruginosa UCBPP-PA14. It holds 1 reaction and 1 gene.

1. beta-D-Glucoside glucohydrolase, EC 3.2.1.21, 3.2.1.74
   H2O + CELB → 2 D-Glucose  (cytosol)
   Genes: bglX
   Note: *PY 06/11/14 Changed rightarrow to rightarrow *JAB 02/08/14 - gene may be performing this function, but definitely no cellobiose transporter matches so that may be what is preventing degradation